# uncharacterized protein
KEGG ortholog K09731

Functional classification:
- KEGG Orthology (KO) > Not Included in Pathway or Brite > Poorly characterized > Function unknown

Cross-references:
- COG: COG1885
